Anteisopentadecanoyllipoteichoic acid (n=24), linked, glucose substituted (cpd15762) in ModelSEED biochemistry

formula C261H468O255P24, charge -24, mass 8424.0

Formed in:
- 24 UDP-glucose + Anteisopentadecanoyllipoteichoic acid (n=24), linked, unsubstituted <=> 24 UDP + 24 H+ + Anteisopentadecanoyllipoteichoic acid (n=24), linked, glucose substituted (rxn10305, EC 2.4.1.52)
Consumed in:
- 0.004866 Palmitoyllipoteichoic acid (n=24), linked, unsubstituted + 0.001122 Myristoyllipoteichoic acid (n=24), linked, unsubstituted + 0.001761 Stearoyllipoteichoic acid (n=24), linked, unsubstituted + 0.003687 Isoheptadecanoyllipoteichoic acid (n=24), linked, unsubstituted + 0.008667 Anteisoheptadecanoyllipoteichoic acid (n=24), linked, unsubstituted + 0.0005365 Isotetradecanoyllipoteichoic acid (n=24), linked, unsubstituted + 0.009356 Isopentadecanoyllipoteichoic acid (n=24), linked, unsubstituted + 0.01585 Anteisopentadecanoyllipoteichoic acid (n=24), linked, unsubstituted + 0.002264 Isohexadecanoyllipoteichoic acid (n=24), linked, unsubstituted + 0.002269 Palmitoyllipoteichoic acid (n=24), linked, glucose substituted + 0.0005201 Myristoyllipoteichoic acid (n=24), linked, glucose substituted + 0.0008257 Stearoyllipoteichoic acid (n=24), linked, glucose substituted + 0.001724 Isoheptadecanoyllipoteichoic acid (n=24), linked, glucose substituted + 0.004053 Anteisoheptadecanoyllipoteichoic acid (n=24), linked, glucose substituted + 0.0002488 Isotetradecanoyllipoteichoic acid (n=24), linked, glucose substituted + 0.00435 Isopentadecanoyllipoteichoic acid (n=24), linked, glucose substituted + 0.00737 Anteisopentadecanoyllipoteichoic acid (n=24), linked, glucose substituted + 0.001056 Isohexadecanoyllipoteichoic acid (n=24), linked, glucose substituted + 0.002032 Palmitoyllipoteichoic acid (n=24), linked, N-acetyl-D-glucosamine + 0.0004655 Myristoyllipoteichoic acid (n=24), linked, N-acetyl-D-glucosamine + 0.0007401 Stearoyllipoteichoic acid (n=24), linked, N-acetyl-D-glucosamine + 0.001545 Isoheptadecanoyllipoteichoic acid (n=24), linked, N-acetyl-D-glucosamine + 0.003631 Anteisoheptadecanoyllipoteichoic acid (n=24), linked, N-acetyl-D-glucosamine + 0.0002227 Isotetradecanoyllipoteichoic acid (n=24), linked, N-acetyl-D-glucosamine + 0.003895 Isopentadecanoyllipoteichoic acid (n=24), linked, N-acetyl-D-glucosamine + 0.006599 Anteisopentadecanoyllipoteichoic acid (n=24), linked, N-acetyl-D-glucosamine + 0.0009457 Isohexadecanoyllipoteichoic acid (n=24), linked, N-acetyl-D-glucosamine + 0.006441 Palmitoyllipoteichoic acid (n=24), linked, D-alanine substituted + 0.00148 Myristoyllipoteichoic acid (n=24), linked, D-alanine substituted + 0.002339 Stearoyllipoteichoic acid (n=24), linked, D-alanine substituted + 0.004889 Isoheptadecanoyllipoteichoic acid (n=24), linked, D-alanine substituted + 0.01149 Anteisoheptadecanoyllipoteichoic acid (n=24), linked, D-alanine substituted + 0.0007078 Isotetradecanoyllipoteichoic acid (n=24), linked, D-alanine substituted + 0.01236 Isopentadecanoyllipoteichoic acid (n=24), linked, D-alanine substituted + 0.02094 Anteisopentadecanoyllipoteichoic acid (n=24), linked, D-alanine substituted + 0.002997 Isohexadecanoyllipoteichoic acid (n=24), linked, D-alanine substituted <=> Lipoteichoic acid content (rxn10200)
- 5.9e-05 Anteisoheptadecanoyllipoteichoic acid (n=24), linked, glucose substituted + 5.94e-05 Anteisopentadecanoyllipoteichoic acid (n=24), linked, glucose substituted <=> Anteisobranched, glucose lipoteichoic acid (rxn12476)